pheS to pheT operon
Bacillus subtilis 168, SubtiWiki

Genes in order:
1. pheS (BSU_28640): phenylalanyl-tRNA synthetase (alpha subunit)
2. pheT (BSU_28630): phenylalanyl-tRNA synthetase (beta subunit)

Transcriptional antitermination: T-box
Sigma factor: sigA
